Reaction: Medicarpin 3-O-glucoside-6'-malonate <=> (-)-Medicocarpin
KEGG reaction R07742

## Equation
Medicarpin 3-O-glucoside-6'-malonate <=> (-)-Medicocarpin

## Compounds
(-)-Medicocarpin (C16223, C22H24O9)
Medicarpin 3-O-glucoside-6'-malonate (C16224, C25H26O12)

## Substrate-product pairs
(-)-Medicocarpin / Medicarpin 3-O-glucoside-6'-malonate (RC00041)

## Pathways
Isoflavonoid biosynthesis (map00943)

## Comment
isoflavone malonylglucoside malonylesterase
